Compound: 2',3'-Cyclic GMP
KEGG compound C06194

[Properties]
- Formula: C10H12N5O7P
- Exact mass: 345.0474
- Mol weight: 345.21

[Reactions]
- 2',3'-Cyclic GMP + H2O <=> Guanosine 3'-phosphate (R05135, EC 3.1.4.16)

[Pathways]
- Purine metabolism (map00230)
- Metabolic pathways (map01100)

[Classification]
- Compounds with biological roles > Nucleic acids > Cyclic nucleotides > 2',3'-Cyclic nucleotides

[Cross-references]
- PubChem: 8444
- PDB-CCD: 9K9[PDBj]
- NIKKAJI: J205.906A
